Map2k7: innate immunity interactions
Curated in InnateDB. Organism: Mus musculus.

- Complex of 9 interactors (physical association). coimmunoprecipitation, B cell, splenocyte, PMID 18635759
- MAPK9 physically interacts with Map2k7 (physical interaction). anti tag coimmunoprecipitation, fibroblast, kidney cell line, PMID 14699111
- Map2k7 physically interacts with Dusp22 (physical interaction). anti tag coimmunoprecipitation, kidney cell line, PMID 12138158
- Map2k7 physically interacts with Mapk8ip1 (physical interaction). gst pull down, fibroblast, kidney cell line, PMID 14699111
- Phosphorylation of MAPK8 by Map2k7 (phosphorylation; Map2k7 as enzyme, MAPK8 as enzyme target). in-gel kinase assay, PMID 9207092